Formate-acetyltransferase-glycine (cpd27089) in ModelSEED biochemistry

formula C2H4NOR2, charge 1; SMILES *[NH2+]CC(*)=O

Synonyms: -Gly-; -HN-CH2-CO-; a [formate C acetyltransferase]-glycine; a [methyl-coenzyme M reductase]-glycine; a [pABA synthase]-glycine; glycine residue; glycyl

MetaCyc Formate-acetyltransferase-glycine, Methyl-Coenzyme-M-Reductase-Glycine, pABA-synthase-glycine; ChEBI 29947

Formed in:
- 2 O2 + NH3 + 2 Donor-H2 + GLYCOGENIN <=> 3 H2O + 2 H+ + ABEE + 2 Acceptor + Formate-acetyltransferase-glycine (rxn58981)
Consumed in:
- S-Adenosyl-L-methionine + Formate-acetyltransferase-glycine + Reduced-flavodoxins <=> L-Methionine + H+ + 5'-Deoxyadenosine + Flavodoxins-Semiquinones + Formate-acetyltrans-glycine-radical (rxn27281, EC 1.97.1.4)
- ATP + H2S + Formate-acetyltransferase-glycine <=> ADP + Phosphate + thioglycine residue (rxn59671)